citrate synthase (Citrate synthase monomer, gltA, UniProt P0ABH7)

Organism: Escherichia coli K-12
Copies in the complex: 6

Reactions catalysed
Oxalacetic acid + Water + Acetyl-CoA => Citric acid + Coenzyme A + Hydrogen Ion
Oxalacetic acid + Acetyl-CoA + Water => Citric acid + Hydrogen Ion + Coenzyme A
Acetyl-CoA + Oxalacetic acid + Water => Citric acid + Coenzyme A
Acetyl-CoA + Oxalacetic acid + Water => Citric acid + Coenzyme A + Hydrogen